Signed pathway graph from BioCarta. Organism: Homo sapiens.

- Integrin-alpha/Integrin-beta/ECM activates or gives rise to (+) BIRC5; CASP7; DPF2; PI3K; CASP3
- PI3K activates or gives rise to (+) PIP3
- DPF2 promotes (+) apoptosis (process)
- BIRC5 suppresses (-) apoptosis (process)
- CCT4 promotes (+) cell proliferation (process)
- PIP2 activates or gives rise to (+) PIP3
- PIP3 activates or gives rise to (+) PDPK1
- PDPK1 activates or gives rise to (+) AKT1
- AKT1 activates or gives rise to (+) FRAP1
- FRAP1 promotes (+) cell proliferation (process)
- ZBTB7A promotes (+) cell proliferation (process)

Genes (9): AKT1, BIRC5, CASP3, CASP7, CCT4, DPF2, MTOR, PDPK1, ZBTB7A

Pathway: b cell survival pathway